hsa-miR-3692-5p
Homo sapiens, miRTarBase

Content: experimentally tested microRNA to target interactions; genes are those of the organism named

Weak evidence from HITS-CLIP, PMID 19536157 (13):
- ARID3B (AT-rich interaction domain 3B)
- ATP5MF-PTCD1 (ATP5MF-PTCD1 readthrough)
- DNAJC28 (DnaJ heat shock protein family (Hsp40) member C28)
- GPAT4 (glycerol-3-phosphate acyltransferase 4)
- GRIK3 (glutamate ionotropic receptor kainate type subunit 3)
- ITPA (inosine triphosphatase)
- NEUROD1 (neuronal differentiation 1)
- PARVB (parvin beta)
- PMPCA (peptidase, mitochondrial processing subunit alpha)
- PTCD1 (pentatricopeptide repeat domain 1)
- SAMD4A (sterile alpha motif domain containing 4A)
- SH2D5 (SH2 domain containing 5)
- YPEL1 (yippee like 1)

Weak evidence from HITS-CLIP, PMID 23313552 (4):
LMBR1L PHLDA2 TECPR2 ZBTB46

Weak evidence from HITS-CLIP, PMID 23824327 (16):
FFAR4, NCBP3, BBS1, TENT5B, FER, LONP2, ZNF48, SEC14L4, MSH5, FKBP9, FICD, HRK, MYO1F, IMP4, TRPM7, ELAVL3

Weak evidence from HITS-CLIP, PMID 24906430 (1):
- ZNF790 (zinc finger protein 790)

Weak evidence from HITS-CLIP, PMID 28735896 (1):
ARHGAP31

Weak evidence from PAR-CLIP, PMID 20371350 (6):
AGO4 DCAF8 EIF4EBP1 MICAL2 MYO1C ZBED3

Weak evidence from PAR-CLIP, PMID 21572407 (4):
- BAG4 (BAG cochaperone 4)
- YOD1 (YOD1 deubiquitinase)
- TVP23B (trans-golgi network vesicle protein 23 homolog B)
- TMEM245 (transmembrane protein 245)

Weak evidence from PAR-CLIP, PMID 22012620 (7):
MAP2K2, MYCN, MYO3A, PDIK1L, SELENOS, SV2B, VANGL1

Weak evidence from PAR-CLIP, PMID 22100165 (3):
- CHD7 (chromodomain helicase DNA binding protein 7)
- GPHRA (golgi pH regulator A)
- GPHRB (golgi pH regulator B)

Weak evidence from PAR-CLIP, PMID 23446348 (6):
ARHGAP42, ARID2, IGF2BP1, ORC5, PNMA2, SPRING1

Weak evidence from PAR-CLIP, PMID 23592263 (1):
CCDC86

Weak evidence from PAR-CLIP, PMID 26701625 (7):
- POTEG (POTE ankyrin domain family member G)
- GIGYF1 (GRB10 interacting GYF protein 1)
- THY1 (Thy-1 cell surface antigen)
- CCDC127 (coiled-coil domain containing 127)
- POTEM (POTE ankyrin domain family member M)
- CXCL5 (C-X-C motif chemokine ligand 5)
- NACC1 (nucleus accumbens associated 1)

Weak evidence from PAR-CLIP, PMID 27292025 (3):
GPRIN2, RTCB, ADAM22
